# cytochrome P450 monooxygenase 1
KEGG ortholog K12917
Symbol: P450I, CYP68A

## Reactions catalysed
  Kaur-16-en-18-oic acid + [Reduced NADPH---hemoprotein reductase] + Oxygen <=> ent-7alpha-Hydroxykaur-16-en-19-oic acid + [Oxidized NADPH---hemoprotein reductase] + H2O (R06294)
  ent-7alpha-Hydroxykaur-16-en-19-oic acid + [Reduced NADPH---hemoprotein reductase] + Oxygen <=> Gibberellin A12 aldehyde + [Oxidized NADPH---hemoprotein reductase] + 2 H2O (R06295)
  Gibberellin A14 aldehyde <=> Gibberellin A14 (R06339)
  Gibberellin A12 aldehyde <=> Gibberellin A14 aldehyde (R06341)

## Pathways
  Diterpenoid biosynthesis (map00904)
  Metabolic pathways (map01100)
  Biosynthesis of secondary metabolites (map01110)

## Modules
  Gibberellin A1 biosynthesis, GGPP => GA1 (M00929)

## Functional classification
  KEGG Orthology (KO) > Brite Hierarchies > Protein families: metabolism > Cytochrome P450
  Cytochrome P450 > Cytochrome P450, fungi type > CYP68 family

## References
  Tudzynski B et al. The gibberellin 20-oxidase of Gibberella fujikuroi is a multifunctional monooxygenase. J Biol Chem 277:21246-53 (2002) doi:10.1074/jbc.M201651200
